LPCAT3 (Homo sapiens): relations recorded in KEGG
Pathway Commons derived these pairs by rule from the database's reactions. Any PMIDs belong to those reactions, and may not test the pair.

LPCAT3 catalyses a step that follows the step catalysed by AWAT2; LPCAT2; SOAT1.
LPCAT3 catalyses a step that precedes the step catalysed by AACS [PMID 7061490, 12623130, 16243729, 16704971, 16864775, 17182612 and 8 more]; AANAT; AASDHPPT [PMID 11286508, 12815048, 16243729, 16704971, 16864775, 17182612 and 6 more]; ACAA1 [PMID 6766863, 11330072]; ACAA2 [PMID 18371312]; ACAT1 [PMID 5725512, 17371050]; ACOT2; ACSL4 [PMID 11889465, 12525535, 16243729, 16704971, 16864775, 17182612 and 8 more]; ACSM5; ACSS2 [PMID 10843999, 16243729, 16704971, 16864775, 17182612, 18195019 and 5 more]; AKR1B10; ALAS1; ALAS2; ALDH6A1 [PMID 1527093, 10947204]; ASAH1; AWAT2; BAAT; CERS1; CES5A; COASY; CPT1A [PMID 9691089]; CPT1B [PMID 9344464]; CPT1C; CPT2 [PMID 1528846]; DLAT.
LPCAT3 catalyses a step that precedes the step catalysed by DLD [PMID 2365818, 3718468, 9621512]; DLST; ELOVL6; GCAT; HIBCH; LPCAT2; LRAT [PMID 9920938]; NAGS; OGDH; OGDHL; PAFAH2; PDHB; PIGW; PLAAT3 [PMID 1904318, 2925608, 2925633, 8083230, 9417066, 9705332 and 26 more]; PPT1; SAT2; SCP2 [PMID 10706581]; SGMS1 [PMID 17449912]; SGMS2; SLC27A5 [PMID 10479480, 10749848, 11980911, 16243729, 16704971, 16864775 and 7 more]; SOAT1; SPTLC1; SUCLA2; SUCLG1; SUCLG2.